Curated chemical-gene interactions, Comparative Toxicogenomics Database
Organism: Homo sapiens

The compound results in decreased expression of protein:
- BCL2 (PMID 16520895)

Interactions in context:
- the compound inhibits the reaction [ODC1 protein results in increased expression of BCL2 protein] (PMID 16520895)

Effects on cell and tissue processes:
- the compound inhibits the reaction [PRL protein inhibits the reaction [Methotrexate results in increased positive regulation of apoptotic process]], in HL-60 Cells (PMID 16520895)
- Putrescine inhibits the reaction [the compound inhibits the reaction [PRL protein inhibits the reaction [Methotrexate results in increased positive regulation of apoptotic process]]], in HL-60 Cells (PMID 16520895)

Compound: Ornithine Decarboxylase Inhibitors (MeSH D065108)
